One subsystem of iEC1372_W3110, a genome-scale metabolic model of Escherichia coli str. K-12 substr. W3110: 227 reactions and 179 genes (part 1 of 2).
The model file names no subsystems; reactions are grouped by the subsystem or pathway that their identifiers have in BiGG, VMH, KEGG or MetaCyc, so a group may be only a fragment of its pathway.

- Apoprotein + Coenzyme A -> Acyl carrier protein + H+ + Adenosine 3',5'-bisphosphate in the cytosol. Acyl-carrier protein synthase (EC 2.7.8.7), encoded by Y7U_RS19825 or acpS. MetaNetX MNXR95403.
- Chorismate + L-Glutamine -> 4-amino-4-deoxychorismate + L-Glutamate in the cytosol. 4-amino-4-deoxychorismate synthase (EC 2.6.1.85), encoded by Y7U_RS20395 and pabB. Rhea 11672, 11675; KEGG R01716; MetaNetX MNXR95440.
- 4-amino-4-deoxychorismate -> 4-Aminobenzoate + H+ + Pyruvate in the cytosol. 4-aminobenzoate synthase (EC 4.1.3.38), encoded by Y7U_RS05720. Rhea 16201, 16203; KEGG R05553; MetaNetX MNXR95436.
- 4-Aminobenzoate + 6-hydroxymethyl-dihydropterin pyrophosphate -> Dihydropteroate + Diphosphate in the cytosol. Dihydropteroate synthase (EC 2.5.1.15), encoded by folP. Rhea 19950, 19949; KEGG R03067; MetaNetX MNXR140085.
- ATP + Dihydropteroate + L-Glutamate -> ADP + 7,8-Dihydrofolate + H+ + Phosphate in the cytosol. Dihydrofolate synthase (EC 6.3.2.12, 6.3.2.17), encoded by Y7U_RS12125. Rhea 23585, 23587; KEGG R02237; MetaNetX MNXR140043.
- 7,8-Dihydrofolate + H+ + Nicotinamide adenine dinucleotide phosphate - reduced <-> Nicotinamide adenine dinucleotide phosphate + 5,6,7,8-Tetrahydrofolate in the cytosol. Dihydrofolate reductase (EC 1.5.1.3), encoded by Y7U_RS08420 or folA. Rhea 15010, 15009; KEGG R00939; MetaNetX MNXR97401.
- Glyceraldehyde 3-phosphate + H+ + Pyruvate -> CO2 + 1-deoxy-D-xylulose 5-phosphate in the cytosol. 1-deoxy-D-xylulose 5-phosphate synthase (EC 2.2.1.7), encoded by Y7U_RS02165. Rhea 12605, 12607; KEGG R05636; MetaNetX MNXR97831.
- 1-deoxy-D-xylulose 5-phosphate + H+ + Nicotinamide adenine dinucleotide phosphate - reduced -> 2-C-methyl-D-erythritol 4-phosphate + Nicotinamide adenine dinucleotide phosphate in the cytosol. 1-deoxy-D-xylulose reductoisomerase (EC 1.1.1.267), encoded by Y7U_RS00875. Rhea 13720, 13717; KEGG R05688; MetaNetX MNXR97830.
- 2-C-methyl-D-erythritol 4-phosphate + CTP + H+ -> 4-(cytidine 5'-diphospho)-2-C-methyl-D-erythritol + Diphosphate in the cytosol. 2-C-methyl-D-erythritol 4-phosphate cytidylyltransferase (EC 2.7.7.60), encoded by Y7U_RS14280. Rhea 13430, 13429; KEGG R05633; MetaNetX MNXR96807.
- 4-(cytidine 5'-diphospho)-2-C-methyl-D-erythritol + ATP -> 2-phospho-4-(cytidine 5'-diphospho)-2-C-methyl-D-erythritol + ADP + H+ in the cytosol. 4-(cytidine 5'-diphospho)-2-C-methyl-D-erythritol kinase (EC 2.7.1.148), encoded by Y7U_RS06300. Rhea 18437, 18440; KEGG R05634; MetaNetX MNXR96558.
- 2-phospho-4-(cytidine 5'-diphospho)-2-C-methyl-D-erythritol -> 2-C-methyl-D-erythritol 2,4-cyclodiphosphate + CMP in the cytosol. 2-C-methyl-D-erythritol 2,4-cyclodiphosphate synthase (EC 4.6.1.12), encoded by ispF. Rhea 23864, 23867; KEGG R05637; MetaNetX MNXR101424.
- 2-C-methyl-D-erythritol 2,4-cyclodiphosphate + 2 Flavodoxin reduced + H+ -> 2 Flavodoxin semi oxidized + 1-hydroxy-2-methyl-2-(E)-butenyl 4-diphosphate + H2O in the cytosol. 2C-methyl-D-erythritol 2,4 cyclodiphosphate dehydratase, encoded by (Y7U_RS15040 and Y7U_RS13115) or (Y7U_RS03545 and Y7U_RS13115). MetaNetX MNXR101450.
- 1-hydroxy-2-methyl-2-(E)-butenyl 4-diphosphate + H+ + Nicotinamide adenine dinucleotide - reduced -> Dimethylallyl diphosphate + H2O + Nicotinamide adenine dinucleotide in the cytosol. 1-hydroxy-2-methyl-2-(E)-butenyl 4-diphosphate reductase (dmpp) (EC 1.17.1.2), encoded by ispH. MetaNetX MNXR97524.
- Dimethylallyl diphosphate + Isopentenyl diphosphate -> Geranyl diphosphate + Diphosphate in the cytosol. Dimethylallyltranstransferase (EC 2.5.1.1), encoded by Y7U_RS02170. Rhea 22410, 22409; KEGG R01658; MetaNetX MNXR97512.
- Geranyl diphosphate + Isopentenyl diphosphate -> Farnesyl diphosphate + Diphosphate in the cytosol. Geranyltranstransferase (EC 2.5.1.10), encoded by Y7U_RS02170. Rhea 19361, 19364; KEGG R02003; MetaNetX MNXR99634.
- Farnesyl diphosphate + 5 Isopentenyl diphosphate -> All-trans-Octaprenyl diphosphate + 5 Diphosphate in the cytosol. Octaprenyl pyrophosphate synthase (EC 2.5.1.90), encoded by Y7U_RS16510. Rhea 27801, 27799; KEGG R09248; MetaNetX MNXR102153.
- 1,4-Dihydroxy-2-naphthoate + H+ + All-trans-Octaprenyl diphosphate -> 2-Demethylmenaquinol 8 + CO2 + Diphosphate in the cytosol. 1,4-dihydroxy-2-naphthoate octaprenyltransferase (EC 2.5.1.74), encoded by Y7U_RS17390. Rhea 30101, 30100; MetaNetX MNXR97408.
- 2-Demethylmenaquinol 8 + S-Adenosyl-L-methionine -> S-Adenosyl-L-homocysteine + H+ + Menaquinol 8 in the cytosol. S-adenosylmethione:2-demthylmenaquinole methyltransferase (menaquinone 8) (EC 2.1.1.163), encoded by ubiE. Rhea 30064, 30063; MetaNetX MNXR95819.
- 4-Hydroxybenzoate + All-trans-Octaprenyl diphosphate -> 3-Octaprenyl-4-hydroxybenzoate + Diphosphate in the cytosol. Hydroxybenzoate octaprenyltransferase (EC 2.5.1.39), encoded by ubiA. Rhea 27783, 27785; KEGG R05615; MetaNetX MNXR100566.
- 3-Octaprenyl-4-hydroxybenzoate + H+ -> 2-Octaprenylphenol + CO2 in the cytosol. Octaprenyl-hydroxybenzoate decarboxylase (EC 4.1.1.98), encoded by Y7U_RS17850 and Y7U_RS12105. Rhea 27778, 27780; KEGG R04986; MetaNetX MNXR102201.
- 2-Octaprenylphenol + 2 ATP + 3 H2O + Nicotinamide adenine dinucleotide -> 2-Octaprenyl-6-hydroxyphenol + 2 ADP + 3 H+ + Nicotinamide adenine dinucleotide - reduced + 2 Phosphate in the cytosol. 2-Octaprenylphenol hydroxylase (anaerobic), no gene assigned. MetaNetX MNXR102204.
- 2-Octaprenyl-6-hydroxyphenol + S-Adenosyl-L-methionine -> 2-Octaprenyl-6-methoxyphenol + S-Adenosyl-L-homocysteine + H+ in the cytosol. 2-octaprenyl-6-hydroxyphenol methylase (EC 2.1.1.222), encoded by Y7U_RS11685. Rhea 27772, 27773; KEGG R04988; MetaNetX MNXR102170.
- 2-Octaprenyl-6-methoxyphenol + 2 ATP + 3 H2O + Nicotinamide adenine dinucleotide -> 2-Octaprenyl-6-methoxy-1,4-benzoquinol + 2 ADP + 3 H+ + Nicotinamide adenine dinucleotide - reduced + 2 Phosphate in the cytosol. 2-octaprenyl-6-methoxyphenol hydroxylase (anaerobic), no gene assigned. MetaNetX MNXR138672.
- 2-Octaprenyl-6-methoxy-1,4-benzoquinol + S-Adenosyl-L-methionine -> 2-Octaprenyl-3-methyl-6-methoxy- 1,4-benzoquinol + S-Adenosyl-L-homocysteine + H+ in the cytosol. 2-Octaprenyl-6-methoxy-benzoquinol methylase (EC 2.1.1.201), encoded by ubiE. Rhea 27774, 27777; MetaNetX MNXR115030.
- 2-Octaprenyl-3-methyl-6-methoxy- 1,4-benzoquinol + 2 ATP + 3 H2O + Nicotinamide adenine dinucleotide -> 2-Octaprenyl-3-methyl-5-hydroxy-6-methoxy-1,4-benzoquinol + 2 ADP + 3 H+ + Nicotinamide adenine dinucleotide - reduced + 2 Phosphate in the cytosol. 2-Octaprenyl-3-methyl-6-methoxy-1,4-benzoquinol hydroxylase (anaerobic), no gene assigned. MetaNetX MNXR138670.
- 2-Octaprenyl-3-methyl-5-hydroxy-6-methoxy-1,4-benzoquinol + S-Adenosyl-L-methionine -> S-Adenosyl-L-homocysteine + H+ + Ubiquinol-8 in the cytosol. 3-Dimethylubiquinonol 3-methyltransferase (EC 2.1.1.64), encoded by Y7U_RS11685. Rhea 28682, 28680; MetaNetX MNXR97527.
- 2-Octaprenyl-3-methyl-6-methoxy- 1,4-benzoquinol + 0.5 O2 -> 2-Octaprenyl-3-methyl-5-hydroxy-6-methoxy-1,4-benzoquinol in the cytosol. 2-Octaprenyl-3-methyl-6-methoxy-1,4-benzoquinol hydroxylase, encoded by ubiF. MetaNetX MNXR138669.
- 2-Octaprenyl-6-methoxyphenol + 0.5 O2 -> 2-Octaprenyl-6-methoxy-1,4-benzoquinol in the cytosol. 2-octaprenyl-6-methoxyphenol hydroxylase, encoded by Y7U_RS15100. MetaNetX MNXR138671.
- 2-Octaprenylphenol + 0.5 O2 -> 2-Octaprenyl-6-hydroxyphenol in the cytosol. 2-Octaprenylphenol hydroxylase, encoded by ubiB. MetaNetX MNXR102203.
- Farnesyl diphosphate + H2O + Protoheme -> Heme O + Diphosphate in the cytosol. Heme O synthase (EC 2.5.1.-), encoded by Y7U_RS02205. Rhea 28073, 28070; KEGG R07411; MetaNetX MNXR100596.
- Farnesyl diphosphate + 8 Isopentenyl diphosphate -> 8 Diphosphate + Undecaprenyl diphosphate in the cytosol. Undecaprenyl diphosphate synthase (EC 2.5.1.31), encoded by Y7U_RS00880. MetaNetX MNXR105043.
- Isopentenyl diphosphate <-> Dimethylallyl diphosphate in the cytosol. Isopentenyl-diphosphate D-isomerase (EC 5.3.3.2), encoded by Y7U_RS15010. Rhea 23286, 23287; KEGG R01123; MetaNetX MNXR100796.
- 1-hydroxy-2-methyl-2-(E)-butenyl 4-diphosphate + H+ + Nicotinamide adenine dinucleotide - reduced -> H2O + Isopentenyl diphosphate + Nicotinamide adenine dinucleotide in the cytosol. 1-hydroxy-2-methyl-2-(E)-butenyl 4-diphosphate reductase (ipdp) (EC 1.17.1.2), encoded by ispH. MetaNetX MNXR100874.
- 2-C-methyl-D-erythritol 2,4-cyclodiphosphate + Nicotinamide adenine dinucleotide - reduced -> 1-hydroxy-2-methyl-2-(E)-butenyl 4-diphosphate + H2O + Nicotinamide adenine dinucleotide in the cytosol. 2C-methyl-D-erythritol 2,4 cyclodiphosphate dehydratase, encoded by Y7U_RS13115. MetaNetX MNXR101448.
- 1-deoxy-D-xylulose 5-phosphate + Nicotinamide adenine dinucleotide + O-Phospho-4-hydroxy-L-threonine -> CO2 + 2 H2O + H+ + Nicotinamide adenine dinucleotide - reduced + Pyridoxine 5'-phosphate + Phosphate in the cytosol. Pyridoxine 5'-phosphate synthase, encoded by pdxA and Y7U_RS13375. MetaNetX MNXR102439.
- Nicotinamide adenine dinucleotide + Pyridoxine 5'-phosphate -> H+ + Nicotinamide adenine dinucleotide - reduced + Pyridoxal 5'-phosphate in the cytosol. Pyridoxine 5'-phosphate oxidase (anaerboic, no gene assigned. MetaNetX MNXR102437.
- D-Alanine + Pyridoxal 5'-phosphate -> Pyridoxamine 5'-phosphate + Pyruvate in the cytosol. D-alanine transaminase, encoded by Y7U_RS13295 or Y7U_RS04520. Rhea 28565, 28562; KEGG R01147; MetaNetX MNXR95697.
- H2O + Pyridoxamine 5'-phosphate -> Phosphate + Pyridoxamine in the cytosol. Hypothetical enyme (EC 3.1.3.74), no gene assigned. Rhea 25135, 25138; KEGG R02494; MetaNetX MNXR100763.
- ATP + Pyridoxamine -> ADP + H+ + Pyridoxamine 5'-phosphate in the cytosol. Pyridoxamine kinase (EC 2.7.1.35), encoded by pdxK. Rhea 25104, 25106; KEGG R02493; MetaNetX MNXR103357.
- H2O + O2 + Pyridoxamine 5'-phosphate -> Hydrogen peroxide + Ammonium + Pyridoxal 5'-phosphate in the cytosol. Pyridoxamine 5'-phosphate oxidase (EC 1.4.3.5), encoded by Y7U_RS08590. Rhea 15818, 15819; KEGG R00277; MetaNetX MNXR103355.
- L-Alanine + Pyridoxal 5'-phosphate -> Pyridoxamine 5'-phosphate + Pyruvate in the cytosol. Alanine transaminase, encoded by Y7U_RS04520 or Y7U_RS13295. Rhea 30025, 30026; MetaNetX MNXR95699.
- H2O + Pyridoxal 5'-phosphate -> Phosphate + Pyridoxal in the cytosol. Pyridoxal 5-phosphate phosphatase (EC 3.1.3.74), encoded by Y7U_RS02300 or Y7U_RS17925 or Y7U_RS03985. Rhea 20536, 20535; KEGG R00173; MetaNetX MNXR103368.
- ATP + Pyridoxal -> ADP + H+ + Pyridoxal 5'-phosphate in the cytosol. Pyridoxal kinase (EC 2.7.1.35), encoded by Y7U_RS08580 or pdxK. Rhea 10225, 10227; KEGG R00174; MetaNetX MNXR103361.
- H2O + Pyridoxine 5'-phosphate -> Phosphate + Pyridoxine in the cytosol. Pyridoxine 5-phosphate phosphatase (EC 3.1.3.74), encoded by Y7U_RS03985. Rhea 25114, 25113; KEGG R01911; MetaNetX MNXR102440.
- ATP + Pyridoxine -> ADP + H+ + Pyridoxine 5'-phosphate in the cytosol. Pyridoxine kinase (EC 2.7.1.35), encoded by pdxK. Rhea 25111, 25110; KEGG R01909; MetaNetX MNXR103362.
- O2 + Pyridoxine 5'-phosphate -> Hydrogen peroxide + Pyridoxal 5'-phosphate in the cytosol. Pyridoxine 5'-phosphate oxidase (EC 1.4.3.5), encoded by Y7U_RS08590. Rhea 15151, 15149; KEGG R00278; MetaNetX MNXR102438.
- ATP + Dehydroglycine + 1-deoxy-D-xylulose 5-phosphate + H+ + IscS with bound sulfur + Nicotinamide adenine dinucleotide phosphate - reduced -> 4-Methyl-5-(2-phosphoethyl)-thiazole + AMP + CO2 + 2 H2O + IscS sulfur acceptor protein + Nicotinamide adenine dinucleotide phosphate + Diphosphate in the cytosol. Thiazole phosphate synthesis, encoded by Y7U_RS13190 and Y7U_RS17065 and thiH and Y7U_RS02180 and Y7U_RS17070. MetaNetX MNXR104861.
- 2-Methyl-4-amino-5-hydroxymethylpyrimidine diphosphate + 4-Methyl-5-(2-phosphoethyl)-thiazole + H+ -> Diphosphate + Thiamin monophosphate in the cytosol. Thiamine-phosphate diphosphorylase (EC 2.5.1.3), encoded by Y7U_RS17060. Rhea 22328, 22329; KEGG R03223; MetaNetX MNXR104908.
- ATP + Thiamin monophosphate -> ADP + Thiamine diphosphate in the cytosol. Thiamine-phosphate kinase (EC 2.7.4.16), encoded by Y7U_RS02150. Rhea 15913, 15916; KEGG R00617; MetaNetX MNXR104907.
- H2O + Thiamine diphosphate -> H+ + Phosphate + Thiamin monophosphate in the cytosol. Thiamin pyrophosphatase (EC 3.6.1.-, 3.6.1.15), encoded by Y7U_RS05915. Rhea 27998, 28000; KEGG R00615; MetaNetX MNXR104756.
- ADP + H+ + Thiamine diphosphate -> Adenosine thiamine triphosphate + Phosphate in the cytosol. ThDP adenylyl transferase (EC 2.7.7), no gene assigned. Rhea 35246, 35244; MetaNetX MNXR105006.
- 2-Oxoglutarate + H+ + Thiamine diphosphate -> CO2 + Succinate semialdehyde-thiamin diphosphate anion in the cytosol. 2-oxoglutarate decarboxylase (EC 4.1.1.71), encoded by Y7U_RS11860. MetaNetX MNXR102244.
- Isochorismate + Succinate semialdehyde-thiamin diphosphate anion -> 2-Succinyl-6-hydroxy-2,4-cyclohexadiene-1-carboxylate + Pyruvate + Thiamine diphosphate in the cytosol. 2-succinyl-6-hydroxy-2,4-cyclohexadiene 1-carboxylate synthase, encoded by Y7U_RS11860. MetaNetX MNXR134497.
- 2-Succinyl-6-hydroxy-2,4-cyclohexadiene-1-carboxylate -> H2O + O-Succinylbenzoate in the cytosol. O-succinylbenzoate-CoA synthase (EC 4.2.1.113), encoded by Y7U_RS11845. Rhea 10196, 10199; KEGG R04031; MetaNetX MNXR108605.
- ATP + Coenzyme A + O-Succinylbenzoate -> AMP + Diphosphate + O-Succinylbenzoyl-CoA in the cytosol. O-succinylbenzoate-CoA ligase (EC 6.2.1.26), encoded by Y7U_RS11840. Rhea 17012, 17011; KEGG R04030; MetaNetX MNXR104612.
- H+ + O-Succinylbenzoyl-CoA -> 1,4-dihydroxy-2-napthoyl-CoA + H2O in the cytosol. 1,4-dihydroxy-2-napthoyl-CoA synthase, encoded by Y7U_RS11850. MetaNetX MNXR97412.
- 1,4-dihydroxy-2-napthoyl-CoA + H2O -> Coenzyme A + 1,4-Dihydroxy-2-naphthoate + H+ in the cytosol. 1,4-dihydroxy-2-napthoyl-CoA thioesterase, encoded by Y7U_RS03830. MetaNetX MNXR97413.
- O-Succinylbenzoyl-CoA -> Coenzyme A + 1,4-Dihydroxy-2-naphthoate in the cytosol. Naphthoate synthase (EC 4.1.3.36), encoded by Y7U_RS11850. Rhea 15526, 15528; KEGG R04150; MetaNetX MNXR102012.
- L-Cysteine + IscS sulfur acceptor protein -> L-Alanine + IscS with bound sulfur in the cytosol. ISC Cysteine desulfuration, encoded by Y7U_RS13190. MetaNetX MNXR100790.
- L-Alanine + Pimeloyl-[acyl-carrier protein] -> 8-Amino-7-oxononanoate + Acyl carrier protein + CO2 in the cytosol. 8-amino-7-oxononanoate synthase (EC 2.3.1.47), encoded by Y7U_RS04035. KEGG R10124; MetaNetX MNXR95855.
- 8-Amino-7-oxononanoate + S-Adenosyl-L-methionine <-> S-Adenosyl-4-methylthio-2-oxobutanoate + 7,8-Diaminononanoate in the cytosol. Adenosylmethionine-8-amino-7-oxononanoate transaminase (EC 2.6.1.62), encoded by Y7U_RS04025. Rhea 16863, 16861; KEGG R03231; MetaNetX MNXR95806.
- ATP + CO2 + 7,8-Diaminononanoate -> ADP + Dethiobiotin + 3 H+ + Phosphate in the cytosol. Dethiobiotin synthase (EC 6.3.3.3), encoded by bioD. Rhea 15807, 15808; KEGG R03182; MetaNetX MNXR97180.
- [2Fe-2S] iron-sulfur cluster + S-Adenosyl-L-methionine + Dethiobiotin -> [2Fe-1S] desulfurated iron-sulfur cluster + Biotin + 5'-Deoxyadenosine + H+ + L-Methionine in the cytosol. Biotin synthase, encoded by Y7U_RS04030. MetaNetX MNXR96344.
- [2Fe-1S] desulfurated iron-sulfur cluster + ATP + H2O + SufBCD scaffold complex + SufSE with bound sulfur -> ADP + 5 H+ + Phosphate + SufBCD with bound [2Fe-2S] cluster + SufSE sulfur acceptor complex in the cytosol. SUF [2Fe-2S] regeneration, encoded by Y7U_RS08820 and sufC and Y7U_RS08810 and Y7U_RS08800 and Y7U_RS08805. MetaNetX MNXR104149.
- ATP + Flavin adenine dinucleotide reduced + 2 Fe2+ + H2O + SufBCD with bound [2Fe-2S] cluster + 2 SufSE with bound sulfur -> ADP + Flavin adenine dinucleotide oxidized + 7 H+ + Phosphate + SufBCD with two bound [2Fe-2S] clusters + 2 SufSE sulfur acceptor complex in the cytosol. SUF [2Fe-2S] Synthesis II, encoded by cyaY and Y7U_RS08820 and sufC and Y7U_RS08810 and Y7U_RS08800 and Y7U_RS08805. MetaNetX MNXR104151.
- Flavin adenine dinucleotide reduced + 2 H+ + SufBCD with two bound [2Fe-2S] clusters -> Flavin adenine dinucleotide oxidized + SufBCD with bound [4Fe-4S] cluster in the cytosol. SUF [4Fe-4S] Reduction, encoded by Y7U_RS08820 and sufC and Y7U_RS08810. MetaNetX MNXR104171.
- 4 H+ + SufBCD with bound [4Fe-4S] cluster -> [4Fe-4S] iron-sulfur cluster + SufBCD scaffold complex in the cytosol. SUF [4Fe-4S] Transfer, encoded by sufA and Y7U_RS08820 and sufC and Y7U_RS08810. MetaNetX MNXR104172.
- 2 [4Fe-4S] iron-sulfur cluster + Hydrogen peroxide + 2 H+ -> 2 [3Fe-4S] damaged iron-sulfur cluster + 2 Iron (Fe3+) + 2 H2O in the cytosol. Iron-sulfur cluster damage (peroxide, spontaneous), spontaneous (no gene). MetaNetX MNXR99585.
- [3Fe-4S] damaged iron-sulfur cluster + Fe2+ -> [4Fe-4S] iron-sulfur cluster in the cytosol. Iron-sulfur cluster repair, encoded by Y7U_RS21900. MetaNetX MNXR99587.
- 2 [4Fe-4S] iron-sulfur cluster + 2 H+ + 2 Nitric oxide -> 2 [3Fe-4S] damaged iron-sulfur cluster + 2 Iron (Fe3+) + H2O + Nitrous oxide in the cytosol. Iron-sulfur cluster damage (nitrous oxide, spontaneous), spontaneous (no gene). MetaNetX MNXR99586.
- Flavin adenine dinucleotide reduced + 2 Iron (Fe3+) -> Flavin adenine dinucleotide oxidized + 2 Fe2+ + 2 H+ in the cytosol. Fe(III) reduction, encoded by fre. Rhea 30155, 30157; MetaNetX MNXR99524.
- Fe2+ + Protoporphyrin -> 2 H+ + Protoheme in the cytosol. Ferrochelatase (EC 4.99.1.1), encoded by Y7U_RS02445. Rhea 22585, 22586; KEGG R00310; MetaNetX MNXR99471.
- ATP + Flavin adenine dinucleotide reduced + 2 Fe2+ + H2O + SufBCD scaffold complex + 2 SufSE with bound sulfur -> ADP + Flavin adenine dinucleotide oxidized + 7 H+ + Phosphate + SufBCD with bound [2Fe-2S] cluster + 2 SufSE sulfur acceptor complex in the cytosol. SUF [2Fe-2S] Synthesis, encoded by cyaY and Y7U_RS08820 and sufC and Y7U_RS08810 and Y7U_RS08800 and Y7U_RS08805. MetaNetX MNXR104150.
- 4 H+ + SufBCD with bound [2Fe-2S] cluster -> [2Fe-2S] iron-sulfur cluster + SufBCD scaffold complex in the cytosol. SUF [2Fe-2S] Transfer, encoded by sufA and Y7U_RS08820 and sufC and Y7U_RS08810. MetaNetX MNXR104152.
- L-Cysteine + SufSE sulfur acceptor complex -> L-Alanine + SufSE with bound sulfur in the cytosol. SUF Cysteine desulfuration, encoded by Y7U_RS08800 and Y7U_RS08805. MetaNetX MNXR104298.
- L-Alanine + H+ + Pimeloyl-CoA <-> 8-Amino-7-oxononanoate + CO2 + Coenzyme A in the cytosol. 8-amino-7-oxononanoate synthase (EC 2.3.1.47), encoded by Y7U_RS04035. Rhea 20713, 20715; KEGG R03210; MetaNetX MNXR95854.
- Fe2+ + Sirohydrochlorin -> 3 H+ + Siroheme in the cytosol. Sirohydrochlorin ferrochelatase (EC 4.99.1.4), encoded by cysG. Rhea 24360, 24361; KEGG R02864; MetaNetX MNXR104375.
- Flavin adenine dinucleotide reduced + 2 Fe2+ + 2 IscS with bound sulfur + IscU with bound [2Fe-2S] cluster -> Flavin adenine dinucleotide oxidized + 6 H+ + 2 IscS sulfur acceptor protein + IscU with two bound [2Fe-2S] clusters in the cytosol. ISC [2Fe-2S] Synthesis II, encoded by cyaY and Y7U_RS13190 and Y7U_RS13185. MetaNetX MNXR100768.
- Flavin adenine dinucleotide reduced + 2 H+ + IscU with two bound [2Fe-2S] clusters -> Flavin adenine dinucleotide oxidized + IscU with bound [4Fe-4S] cluster in the cytosol. ISC [4Fe-4S] Reduction, encoded by Y7U_RS13185. MetaNetX MNXR100770.
- 4 H+ + IscU with bound [4Fe-4S] cluster -> [4Fe-4S] iron-sulfur cluster + IscU scaffold protein in the cytosol. ISC [4Fe-4S] Transfer, encoded by iscA and Y7U_RS13185. MetaNetX MNXR100771.
- [4Fe-4S] iron-sulfur cluster + 2 S-Adenosyl-L-methionine + H+ + Nicotinamide adenine dinucleotide + Octanoate (protein bound) -> [2Fe-2S] iron-sulfur cluster + 2 5'-Deoxyadenosine + 2 Fe2+ + Lipoate (protein bound) + 2 L-Methionine + Nicotinamide adenine dinucleotide - reduced in the cytosol. Lipoate synthase, encoded by Y7U_RS03270. MetaNetX MNXR101090.
- 5'-Deoxyadenosine + H2O -> 5'-deoxyribose + Adenine in the cytosol. 5'-deoxyadenosine nuclosidase, encoded by Y7U_RS00810. Rhea 29862, 29860; MetaNetX MNXR95069.
- Flavin adenine dinucleotide reduced + 2 Fe2+ + 2 IscS with bound sulfur + IscU scaffold protein -> Flavin adenine dinucleotide oxidized + 6 H+ + 2 IscS sulfur acceptor protein + IscU with bound [2Fe-2S] cluster in the cytosol. ISC [2Fe-2S] Synthesis, encoded by cyaY and Y7U_RS13190 and Y7U_RS13185. MetaNetX MNXR100767.
- 4 H+ + IscU with bound [2Fe-2S] cluster -> [2Fe-2S] iron-sulfur cluster + IscU scaffold protein in the cytosol. ISC [2Fe-2S] Transfer, encoded by iscA and Y7U_RS13185. MetaNetX MNXR100769.
- [2Fe-1S] desulfurated iron-sulfur cluster + IscS with bound sulfur + IscU scaffold protein -> 4 H+ + IscS sulfur acceptor protein + IscU with bound [2Fe-2S] cluster in the cytosol. ISC [2Fe-2S] regeneration, encoded by Y7U_RS13190 and Y7U_RS13185. MetaNetX MNXR100766.
- S-Adenosyl-L-methionine + Dethiobiotin + Sulfur -> Biotin + 5'-Deoxyadenosine + H+ + L-Methionine in the cytosol. Biotin synthase (EC 2.8.1.6), encoded by Y7U_RS04030. MetaNetX MNXR138149.
- IscS with bound sulfur + MoaD Protein with bound AMP + Nicotinamide adenine dinucleotide - reduced -> AMP + IscS sulfur acceptor protein + MoaD Protein with thiocarboxylate + Nicotinamide adenine dinucleotide in the cytosol. MoaD sulfuration (nadh, assumed), encoded by Y7U_RS13190 and moaD. MetaNetX MNXR101682.
- Cyclic pyranopterin monophosphate + Copper + 2 MoaD Protein with thiocarboxylate -> 5 H+ + 2 MoaD Protein with carboxylate + Molybdopterin in the cytosol. Molybdopterin synthase, encoded by moaD and moaE. MetaNetX MNXR143253.
- ATP + H+ + MoaD Protein with carboxylate -> MoaD Protein with bound AMP + Diphosphate in the cytosol. Molybdopterin synthase sulfurylase, encoded by Y7U_RS04295. MetaNetX MNXR101736.
- ATP + H+ + Molybdopterin -> Adenylated molybdopterin + Diphosphate in the cytosol. Molybdopterin adenylyltransferase (EC 2.7.7.75), encoded by mogA. Rhea 31333, 31334; KEGG R09726; MetaNetX MNXR101730.
- Adenylated molybdopterin + Tungsten binding cofactor -> AMP + Tungsten bispterin cofactor + Copper in the cytosol. Tungsten bispterin cofactor synthase, encoded by Y7U_RS04300. MetaNetX MNXR138151.
- Tungsten bispterin cofactor + GTP + H+ -> Tungsten bispterin cofactor mono-guanine dinucleotide + Diphosphate in the cytosol. Tungsten bispterin guanine dinucleotide synthase (single GDP), encoded by mobA or (mobA and Y7U_RS17785). MetaNetX MNXR96356.
- Tungsten bispterin cofactor mono-guanine dinucleotide + GTP + H+ -> Tungsten bispterin cofactor guanine dinucleotide + Diphosphate in the cytosol. Tungsten bispterin guanine dinucleotide synthase, encoded by mobA or (mobA and Y7U_RS17785). MetaNetX MNXR96357.
- Molybdenum cofactor + Adenylated molybdopterin -> AMP + Bis-molybdenum cofactor + Copper in the cytosol. Bis-molybdenum cofactor synthase, encoded by Y7U_RS04300. MetaNetX MNXR138144.
- Bis-molybdenum cofactor + GTP + H+ -> Bis-molybdopterin mono-guanine dinucleotide + Diphosphate in the cytosol. Bis-molybdopterin guanine dinucleotide synthase (single GDP), encoded by mobA or (mobA and Y7U_RS17785). MetaNetX MNXR96315.
- Bis-molybdopterin mono-guanine dinucleotide + GTP + H+ -> Bis-molybdopterin guanine dinucleotide + Diphosphate in the cytosol. Bis-molybdopterin guanine dinucleotide synthase, encoded by mobA or (mobA and Y7U_RS17785). MetaNetX MNXR96316.
- 2 H+ + Molybdate + Adenylated molybdopterin -> AMP + Copper + H2O + Molybdenum cofactor in the cytosol. Molybdenum cofactor synthase, encoded by Y7U_RS04300. MetaNetX MNXR138626.
- GTP + H+ + Molybdenum cofactor -> Molybdopterin guanine dinucleotide + Diphosphate in the cytosol. Molybdopterin guanine dinucleotide synthase, encoded by mobA or (mobA and Y7U_RS17785). MetaNetX MNXR138629.
- CTP + H+ + Molybdenum cofactor -> Molybdopterin cytosine dinucleotide + Diphosphate in the cytosol. Molybdopterin cytidine dinucleotide synthase, encoded by Y7U_RS14945. MetaNetX MNXR138625.
- 2 H+ + Adenylated molybdopterin + Tungstate -> AMP + Copper + H2O + Tungsten binding cofactor in the cytosol. Tungsten pterin cofactor synthase, encoded by Y7U_RS04300. MetaNetX MNXR138920.
- ATP + L-Cysteine + 1-deoxy-D-xylulose 5-phosphate + L-Tyrosine -> 4-Hydroxy-benzyl alcohol + 4-Methyl-5-(2-phosphoethyl)-thiazole + L-Alanine + AMP + CO2 + H2O + H+ + Diphosphate in the cytosol. Thiazole phosphate synthesis, encoded by Y7U_RS13190 and Y7U_RS17065 and (thiH and Y7U_RS17075) and Y7U_RS02180 and Y7U_RS17070. MetaNetX MNXR104858.
- ATP + L-Cysteine + L-Glutamate -> ADP + Gamma-L-Glutamyl-L-cysteine + H+ + Phosphate in the cytosol. Gamma-glutamylcysteine synthetase (EC 6.3.2.2), encoded by Y7U_RS13970. Rhea 13285, 13287; KEGG R00894; MetaNetX MNXR100074.
- ATP + Gamma-L-Glutamyl-L-cysteine + Glycine -> ADP + Reduced glutathione + H+ + Phosphate in the cytosol. Glutathione synthetase (EC 6.3.2.3), encoded by Y7U_RS15290. Rhea 13558, 13557; KEGG R00497; MetaNetX MNXR100450.
- Formaldehyde + Reduced glutathione <-> Hydroxymethylglutathione in the cytosol. Formaldehyde glutathione ligase (spontaneous) (EC 4.4.1.22), spontaneous (no gene). Rhea 22488, 22490; KEGG R06982; MetaNetX MNXR99239.
- Hydroxymethylglutathione + Nicotinamide adenine dinucleotide <-> S-Formylglutathione + H+ + Nicotinamide adenine dinucleotide - reduced in the cytosol. Formaldehyde dehydrogenase (EC 1.1.1.284), encoded by Y7U_RS01835. Rhea 19985, 19987; KEGG R06983; MetaNetX MNXR99237.
- S-Formylglutathione + H2O -> Formate + Reduced glutathione + H+ in the cytosol. S-Formylglutathione hydralase (EC 3.1.2.12), encoded by Y7U_RS11260 or Y7U_RS01830. Rhea 14963, 14964; KEGG R00527; MetaNetX MNXR104357.
- Oxidized glutathione + H+ + Nicotinamide adenine dinucleotide phosphate - reduced <-> 2 Reduced glutathione + Nicotinamide adenine dinucleotide phosphate in the cytosol. Glutathione oxidoreductase (EC 1.8.1.7), encoded by Y7U_RS19690. Rhea 11740, 11743; KEGG R00115; MetaNetX MNXR100098.
- ATP + L-Glutamate + TRNA (Glu) -> AMP + L-Glutamyl-tRNA(Glu) + Diphosphate in the cytosol. Glutamyl-tRNA synthetase (EC 6.1.1.17, 6.1.1.24), encoded by gltX. KEGG R05578; MetaNetX MNXR100295.
- L-Glutamyl-tRNA(Glu) + H+ + Nicotinamide adenine dinucleotide phosphate - reduced -> L-Glutamate 1-semialdehyde + Nicotinamide adenine dinucleotide phosphate + TRNA (Glu) in the cytosol. Glutamyl-tRNA reductase (EC 1.2.1.70), encoded by hemA. KEGG R04109; MetaNetX MNXR100294.
- L-Glutamate 1-semialdehyde <-> 5-Amino-4-oxopentanoate in the cytosol. Glutamate-1-semialdehyde aminotransferase (EC 5.4.3.8), encoded by Y7U_RS00785. Rhea 14265, 14267; KEGG R02272; MetaNetX MNXR99850.
- 2 5-Amino-4-oxopentanoate -> 2 H2O + H+ + Porphobilinogen in the cytosol. Porphobilinogen synthase (EC 4.2.1.24), encoded by Y7U_RS01900. Rhea 24064, 24066; KEGG R00036; MetaNetX MNXR103095.
- H2O + 4 Porphobilinogen -> Hydroxymethylbilane + 4 Ammonium in the cytosol. Hydroxymethylbilane synthase (EC 2.5.1.61, 4.3.1.8), encoded by hemC. Rhea 13187, 13186; KEGG R00084; MetaNetX MNXR100658.

Subsystem: Cofactor and Prosthetic Group Biosynthesis